Candidate Homo sapiens genes, from OCR of the figure and alias matching: DAO, VHL, CUL2, EPO, GAPDH, TNF, CASP10, FADD, LIF, IL15, JUN, MLKL, SELE, TRAF2

Caption: Differentially expressed proteins in the HIF-1 and TNF signaling pathways in KEGG. (A) The KEGG signaling pathway of HIF-1. (B) The KEGG signaling pathway of TNF. Differentially expressed proteins are shown in boxes and labeled with gene names. Solid line with arrow: Direct activation. Solid line with bar: Direct inhibition. Dashed line with arrow: Indirect activation/Transcription. Dashed line with bar: Indirect inhibition. Different colors represent protein expression levels, with red indicating upregulation, green indicating downregulation, and blue indicating the protein corresponds to multiple genes
Paper: Comprehensive Transcriptomic Analysis and Experimental Validation of Notochordal Cells and Nucleus Pulposus Cells: Uncovering Novel Therapeutic Targets for Intervertebral Disc Degeneration. Yanhu Li, et al. Curr Issues Mol Biol. 2025 Dec;47(12). PMC12732074, F6
Pathway figure: Differentially expressed proteins in the HIF-1 and TNF signaling pathways in KEGG
